Equation: (S)-beta-macrocarpene + 3 reduced [NADPH--hemoprotein reductase] + 3 O2 = zealexin A1 + 3 oxidized [NADPH--hemoprotein reductase] + 4 H2O + 4 H(+)
Left side:
- (S)-beta-macrocarpene [(S)-β-macrocarpene]: CHEBI:61344; formula C15H24, charge 0; SMILES CC1=CC[C@@H](C2=CCCC(C)(C)C2)CC1
- 3 x reduced [NADPH--hemoprotein reductase]: GENERIC:11964; reactive part FMNH2 (CHEBI:57618)
- 3 x O2 [dioxygen]: CHEBI:15379; formula O2, charge 0; SMILES O=O
Right side:
- zealexin A1 [zealexin A1(1−)]: CHEBI:141852; formula C15H21O2, charge -1; SMILES CC1(C)CCC=C([C@@H]2CC=C(C(=O)[O-])CC2)C1
- 3 x oxidized [NADPH--hemoprotein reductase]: GENERIC:11965; reactive part FMN (CHEBI:58210)
- 4 x H2O [water]: CHEBI:15377; formula H2O, charge 0; SMILES O
- 4 x H(+) [hydron]: CHEBI:15378; formula H, charge 1; SMILES [H+]
Reaction SMILES (left to right): [H][C@@]1(C2=CCCC(C)(C)C2)CC=C(C)CC1.CC1=C(C)C=C2C(=C1)NC1=C(NC(=O)NC1=O)N2C[C@H](O)[C@H](O)[C@H](O)COP(=O)([O-])[O-].CC1=C(C)C=C2C(=C1)NC1=C(NC(=O)NC1=O)N2C[C@H](O)[C@H](O)[C@H](O)COP(=O)([O-])[O-].CC1=C(C)C=C2C(=C1)NC1=C(NC(=O)NC1=O)N2C[C@H](O)[C@H](O)[C@H](O)COP(=O)([O-])[O-].O=O.O=O.O=O>>[H][C@@]1(C2=CCCC(C)(C)C2)CC=C(C(=O)[O-])CC1.CC1=C(C)C=C2C(=C1)/N=C1/C(=O)[N-]C(=O)N=C1N2C[C@H](O)[C@H](O)[C@H](O)COP(=O)([O-])[O-].CC1=C(C)C=C2C(=C1)/N=C1/C(=O)[N-]C(=O)N=C1N2C[C@H](O)[C@H](O)[C@H](O)COP(=O)([O-])[O-].CC1=C(C)C=C2C(=C1)/N=C1/C(=O)[N-]C(=O)N=C1N2C[C@H](O)[C@H](O)[C@H](O)COP(=O)([O-])[O-].[H]O[H].[H]O[H].[H]O[H].[H]O[H].[H+].[H+].[H+].[H+]
Status: approved, chemically balanced.

Enzymes curated in Swiss-Prot (1 proteins, 1 organisms):
- Zea mays (Maize): CYP71Z18 (B4FVP3; physiological direction left-to-right; experimental; PMID:26471326)

Literature: PMID:26471326, PMID:21690302

Enzyme classification: EC 1.14.14.160, zealexin A1 synthase
Cross-references: MetaCyc RXN-19639
Comment: Multi-step reaction: RHEA:57548, RHEA:57552 and RHEA:57556
Rhea entry RHEA:57544.
